Drug: Cetrelimab (USAN/INN)
KEGG drug D11488
Also called: Cetrelimab (genetical recombination) (JAN)

## Properties
* Formula: C6436H9954N1710O2026S42
* Exact mass: 144957.6709
* Mol weight: 145046.95
* Type: Peptide Monoclonal antibody
* Sequence: (Heavy chain) QVQLVQSGAE VKKPGSSVKV SCKASGGTFS SYAISWVRQA PGQGLEWMGG IIPIFDTANY AQKFQGRVTI TADESTSTAY MELSSLRSED TAVYYCARPG LAAAYDTGSL DYWGQGTLVT VSSASTKGPS VFPLAPCSRS TSESTAALGC LVKDYFPEPV TVSWNSGALT SGVHTFPAVL QSSGLYSLSS VVTVPSSSLG TKTYTCNVDH KPSNTKVDKR VESKYGPPCP PCPAPEFLGG PSVFLFPPKP KDTLMISRTP EVTCVVVDVS QEDPEVQFNW YVDGVEVHNA KTKPREEQFN STYRVVSVLT VLHQDWLNGK EYKCKVSNKG LPSSIEKTIS KAKGQPREPQ VYTLPPSQEE MTKNQVSLTC LVKGFYPSDI AVEWESNGQP ENNYKTTPPV LDSDGSFFLY SRLTVDKSRW QEGNVFSCSV MHEALHNHYT QKSLSLSLGK (Light chain) EIVLTQSPAT LSLSPGERAT LSCRASQSVR SYLAWYQQKP GQAPRLLIYD ASNRATGIPA RFSGSGSGTD FTLTISSLEP EDFAVYYCQQ RNYWPLTFGQ GTKVEIKRTV AAPSVFIFPP SDEQLKSGTA SVVCLLNNFY PREAKVQWKV DNALQSGNSQ ESVTEQDSKD STYSLSSTLT LSKADYEKHK VYACEVTHQG LSSPVTKSFN RGEC (Disulfide bridge: H22-H96, H1347-L214, H150-H206, H229-H'229, H232-H'232, H264-H324, H370-H428, H'22-H'96, H'137-L'214, H'150-H'206, H'264-H'324, H'370-H'428, L23-L88, L134-L194, L'23-L'88, L'134-L'194)

## Efficacy
* Antineoplastic, Antineoplastic, Anti-PD-1 antibody

## Targets
* PDCD1 (PD1, CD279)

## Pathways of the targets
* Cell adhesion molecule (CAM) interaction (hsa04514)
* T cell receptor signaling pathway (hsa04660)
* PD-L1 expression and PD-1 checkpoint pathway in cancer (hsa05235)

## Class
* Antineoplastic
* DG02938  Immune checkpoint inhibitor

## Classification
* Drug groups > Antineoplastic > DG02938  Immune checkpoint inhibitor
* Target-based classification of drugs > Cell surface molecules and ligands > Other cell surface molecules > Immune checkpoints > PDCD1 (PD1, CD279)

## Cross-references
* CAS: 2050478-92-5
* PubChem: 384585464
